A drug group

Class:
* Antibacterial
* DG01710  beta-Lactam antibiotic
* DG01714  Cephalosporin skeleton group
* DG01488  Cephem
* DG01776  Third-generation cephalosporin
* DG01804  Oxyimino beta-lactam

This drug group is Cefpodoxime.
KEGG drug group DG00582

Members:
* D07650  Cefpodoxime (INN)
* D00920  Cefpodoxime proxetil (JP18/USP)  <JP/US>

Comment:
* ATC code: J01DD13
